Possible Homo sapiens genes, matched automatically to the figure's text: TLR4, NOD2, NOD1, EGFR, CEACAM1, TPH2, AXIN1, CCL2, CTNNB1, CDH1, CDH2, ZEB1

Caption: The mechanisms by which the gut microbiota promotes CRC metastasis by targeting seeds. (1) Promote the EMT process: F. nucleatum induces the formation and release of NETs from neutrophils by activating TLR4-ROS signaling and NLR1/2, and with consequent reduced expression of E-cadherin as well as increased expression of N-cadherin and vimentin in CRC cells captured by NETs. F. nucleatum also activates the downstream effector kinases AKT and ERK via EGFR. Fn-Dps, a novel virulence molecule produced by F. nucleatum, stimulates macrophages to secrete CCL2/7, thereby regulating the expression of related factors involved in EMT. F. nucleatum upregulates EVADR levels, which guide the RNA-binding protein YBX1 to recruit Snail, Slug, and Zeb1, to polysomes. F. Nucleatum infection decreases the level of the miR-122-5p, resulting in the overexpression of FUT8 to activate TGF-β1/Smads signaling pathway, inducing a decrease in E-cadherin levels and an increase in N-cadherin, Vimentin, Snail and Slug levels. (2) Promote the self-renewal of CSCs to enhance the stemness: F. nucleatum binds to CEACAM-1 on CSCs via CbpF to cause the dissociation of CEACAM-1 from SHP-2, triggering Wnt/β-catenin signaling. The gut microbiota metabolite IVA inhibits the enrichment of the NuRD complex on the Tph2 promoter to initiate Tph2 transcription, leading to the synthesis of 5-HT in the gut, which subsequently promotes the interaction of HTR1B/1D/1F with Axin1 to activate Wnt/β-catenin signaling. (3) a few CTCs that undergo EMT can survive the blood circulation, and these CTC subpopulations have the CSCs phenotype. Of note, treatment with metronidazole significantly reduced F. nucleatum load and inhibiting mCRC, while vancomycin is ineffective against F. nucleatum and can even increase its proportion in the intestines of healthy people, destroying the original intestinal environment. The Figure was created with BioRender.com. Abbreviations: 5-HT, 5-hydroxytryptamine; AKT, protein kinase B; CCL, C-C motif chemokine ligand; CEACAM-1; carcinoembryonic antigen-related cell adhesion molecule 1; CRC, colorectal cancer; EGFR, epidermal growth factor receptor; CSCs, cancer stem cells; CTCs, circulating tumour cells; EMT, epithelial-mesenchymal transition; ERK, extracellular signal-regulated kinase; EVADR, endogenous retroviral-associated adenocarcinoma long non-coding RNA; FUT8, α1,6-Fucosyltransferase; F. nucleatum, Fusobacterium nucleatum; HTR, 5-HT receptor; IVA, isovalerate; NETs, neutrophil extracellular traps; NLR, NOD-like receptor; NuRD, nucleosome-remodeling and deacetylase; ROS, oxygen species; TGF-β1, transforming growth factor-β1; TLR4, Toll-like receptor 4; Tph2, tryptophan hydroxylase 2; YBX1, Y-box binding protein 1
Paper: Role of imbalanced gut microbiota in promoting CRC metastasis: from theory to clinical application. Shiying Fan, et al. Cell Commun Signal. 2024;22(NA). PMC11025274, F2
Pathway figure: Mechanisms by which the gut microbiota promotes CRC metastasis by targeting seeds
